Alpha-ribazole biosynthesis in Pseudomonas aeruginosa (strain ATCC 15692 / DSM 22644 / CIP 104116 / JCM 14847 / LMG 12228 / 1C / PRS 101 / PAO1)

Class: Nucleoside biosynthesis

Sub-pathway: alpha-ribazole from 5,6-dimethylbenzimidazole
Step 1 of 2: Nicotinate-nucleotide--dimethylbenzimidazole phosphoribosyltransferase, gene cobT (PA1279), UniProt Q9I465, EC 2.4.2.21
  5,6-dimethylbenzimidazole + nicotinate beta-D-ribonucleotide = alpha-ribazole 5'-phosphate + nicotinate + H(+) [RHEA:11196]
  Evidence for the pathway: by sequence model
